The Prokaryotic Riboflavin Transporter (P-RFT) Family (TC 2.A.87)

Transporter Classification Database family. Class 2: Electrochemical Potential-driven Transporters; subclass 2.A: Porters (uniporters, symporters, antiporters). Superfamily: ABC1, ABC2, ABC3 Superfamilies.

The RFT family consists of 5 TMS proteins of about 200 aas. The proteins from Bacillus subtilis (YpaA; C. Vogel, unpublished results) and Lactococcus lactis (RibU; Burgess et al., 2006) have been characterized and shown to be riboflavin transporters. Many results had suggested them to be riboflavin transporters before the recent definitive experiments were performed. The RFT family belongs to the BART superfamily (Mansour et al., 2007). ECF transporters are in a family of active membrane transporters for essential micronutrients, such as vitamins and trace metals. Found exclusively in archaea and bacteria, these transporters are composed of four subunits: an integral membrane substrate-binding subunit (EcfS), a transmembrane coupling (transducing) subunit (EcfT), and two ATP-binding cassette ATPases (EcfA and EcfA'). An aromatic cap zeals the substrate binding site in an ECF-type S subunit for riboflavin (Karpowich et al. 2016).

The YpaA protein of Bacillus subtilis [Cecchini and Kearney, 1980; Gelfand et al., 1999; Kreneva et al., 2000; Vitreschak et al., 2002; C. Vogl et al., unpublished results) was first thought to be a riboflavin transporter because the regulatory region upstream of its structural gene included an RFN sequence which was known to be important for the regulation of riboflavin biosynthetic gene expression in response to cytoplasmic riboflavin (Gelfand et al., 1999). Many putative riboflavin transporter genes, in other low G+C Gram-positive organisms, showing homology to ypaA, also have an RFN element in their regulatory region, strengthening the argument that these proteins are riboflavin transporters (Gelfand et al., 1999). Additionally, based on hydropathy plots (see Fig. 1A), YpaA, like RibU, has 5 putative transmembrane segments (TMSs) consistent with a role in transmembrane transport. Based on these observations, at least some RibU homologues appeared to be riboflavin transporters.

In 1976, Ledesma et al. demonstrated that several Lactobacillus species are dependent on external riboflavin for growth. This discovery was confirmed and extended by Møretrø et al. (1998). These findings suggested that lactobacilli cannot synthesize but can transport riboflavin (Koser, 1968). Recently, functional data showed that RibU of Lactococcus lactis is a riboflavin transporter (Burgess et al., 2006). The protein is a 5 TMS protein homologous to the YpaA protein of Bacillus subtilis (see below). In contrast to wild-type L. lactis, a ribU mutant could not take up or use exogenous riboflavin. The mutant also exhibited altered transcriptional control of the riboflavin biosynthetic operon, ribGBAH (Burgess et al., 2006). Competitive inhibition suggested that flavin mononucleotide (FMN) and the toxic riboflavin analogue, roseoflavin, might also be substrates, but this was not demonstrated. A uniport mechanism of action was suggested (Burgess et al., 2006).

Almost all members of the RFT family derive from Firmicutes, but some are from Euryarchaeota and from actinobacteria, and one is from Thermotoga maritima. Surprisingly, no RFT family member is from a proteobacterium, and none of the Gram-negative bacterial subdivisions except Thermotogales is represented.

The majority of the organisms represented have a single RFT family member, but several have two, and one organism, Clostridium acetobutylicum, has three. All of the bacteria with 2 or 3 paralogues are firmicutes: Clostridia, Lactobacilli, Lactococci, Streptococci, Pediococcus pentosaceus and Thermoanaerobacter tengcongensis.

The transport reaction catalyzed by functionally characterized riboflavin (RF) transporters is:

RF (out) RF (in)

The energy-coupling mechanism, if any, is unknown.